RHEA:72107: an O-acyl-(R)-carnitine(out) + Na(+)(out) = an O-acyl-(R)-carnitine(in) + Na(+)(in)

Participants:
- an O-acyl-(R)-carnitine [O-acyl-L-carnitine] (outside): CHEBI:75659; formula C8H14NO4R, charge 0; SMILES *C(=O)O[C@H](CC(=O)[O-])C[N+](C)(C)C
- Na(+) [sodium(1+)] (outside): CHEBI:29101; formula Na, charge 1; SMILES [Na+]
- an O-acyl-(R)-carnitine [O-acyl-L-carnitine] (inside): CHEBI:75659; formula C8H14NO4R, charge 0; SMILES *C(=O)O[C@H](CC(=O)[O-])C[N+](C)(C)C
- Na(+) [sodium(1+)] (inside): CHEBI:29101; formula Na, charge 1; SMILES [Na+]
Reaction SMILES (left to right): *C(=O)O[C@H](CC(=O)[O-])C[N+](C)(C)C.[Na+]>>*C(=O)O[C@H](CC(=O)[O-])C[N+](C)(C)C.[Na+]
Status: approved, transport across a membrane, chemically balanced.
General form of 3 reaction(s):
- O-acetyl-(R)-carnitine(out) + Na(+)(out) = O-acetyl-(R)-carnitine(in) + Na(+)(in) (RHEA:72099)
- O-propanoyl-(R)-carnitine(out) + Na(+)(out) = O-propanoyl-(R)-carnitine(in) + Na(+)(in) (RHEA:72103)
- O-butanoyl-(R)-carnitine(out) + Na(+)(out) = O-butanoyl-(R)-carnitine(in) + Na(+)(in) (RHEA:72123)

Enzymes curated in Swiss-Prot (3 proteins, 3 organisms):
- Homo sapiens (Human): SLC22A5, Organic cation/carnitine transporter 2 (O76082; curator inference; PMID:10525100)
- Mus musculus (Mouse): Slc22a5, Organic cation/carnitine transporter 2 (Q9Z0E8; by similarity)
- Rattus norvegicus (Rat): Slc22a5, Organic cation/carnitine transporter 2 (O70594; by similarity)

Literature: PMID:10525100
